Reaction: H+ + NADPH + Salicylaldehyde <-> NADP+ + Salicyl alcohol (SABIO-RK)

Arabidopsis thaliana: With NAD(+) or NADP(+) as acceptor (EC 1.1.1), AKR4C9 (Q0PGJ6). Source: Characterization of two novel aldo-keto reductases from Arabidopsis: expression patterns, broad substrate specificity, and an open active-site structure suggest a role in toxicant metabolism following stress (PMID 19616008).
  - Salicylaldehyde + H+ + NADPH => NADP+ + Salicyl alcohol